Polyurethanes
Mus musculus, Comparative Toxicogenomics Database, MeSH D011140

Polyurethanes results in increased expression of protein:
- Il6, Tnf (PMID 26820842)

Polyurethanes results in increased activity of protein:
- Gpt (PMID 26820842)

Effects on cell and tissue processes:
- Polyurethanes results in increased leukocyte migration involved in inflammatory response, in Adipose Tissue (PMID 26820842)
- Polyurethanes results in increased leukocyte migration involved in inflammatory response, in Liver (PMID 26820842)
- Polyurethanes results in increased leukocyte migration involved in inflammatory response, in Lung (PMID 26820842)
